Organism: Vibrio campbellii (strain ATCC BAA-1116)

Sub-pathway: L-glutamate and succinate from L-arginine
Step 4 of 5: N-succinylglutamate 5-semialdehyde dehydrogenase, gene astD (VIBHAR_00077), UniProt A7MX96, EC 1.2.1.71
  N-succinyl-L-glutamate 5-semialdehyde + NAD(+) + H2O = N-succinyl-L-glutamate + NADH + 2 H(+) [RHEA:10812]
  Evidence for the pathway: by sequence model
Step 5 of 5: Succinylglutamate desuccinylase, gene astE (VIBHAR_02131), UniProt A7MVW7, EC 3.5.1.96
  N-succinyl-L-glutamate + H2O = L-glutamate + succinate [RHEA:15169]
  Cofactors: Zn(2+)
  Function: Transforms N(2)-succinylglutamate into succinate and glutamate.
  Evidence for the pathway: by sequence model

Pathway: L-arginine degradation via AST pathway (amino-acid degradation) in Vibrio campbellii (strain ATCC BAA-1116).
